# Smad5 (SMAD family member 5)

Organism: Mus musculus
Source: TRRUST v2
Content: regulatory links found by sentence-based text mining and checked by hand

Activated targets (3):
- Ifi204 (interferon activated gene 204): PMID 15557274
- Id3 (inhibitor of DNA binding 3): PMID 21975932
- Col2a1 (collagen, type II, alpha 1): PMID 12925604

Targets, direction not stated (7):
- Bmp2 (bone morphogenetic protein 2): PMID 12084724
- Smad6 (SMAD family member 6): PMID 10692396
- Creld2 (cysteine-rich with EGF-like domains 2): PMID 24019898
- Ovol2 (ovo like zinc finger 2): PMID 23319585
- Id2 (inhibitor of DNA binding 2): PMID 22421219
- Dsg4 (desmoglein 4): PMID 18692037
- Nr2e1 (nuclear receptor subfamily 2, group E, member 1): PMID 9748228
